MNXR117122: 3-[(1S)-cyclohex-3-en-1-yl)]-2-oxopropanoate aminotransferase

Reaction: L-3-cyclohex-2'-enylalanine (MNXM12044) + a deaminated amine donor = an aminated amino group donor (MNXM4466) + 3-[(1S)-cyclohex-3-en-1-yl)]-2-oxopropanoate (MNXM9980)
Not balanced or not checked.
Compounds:
- L-3-cyclohex-2'-enylalanine (MNXM12044; metacycM:CPD-12684), C9H15NO2, charge 0, SMILES [NH3+][C@@H](C[C@H]1C=CCCC1)C(=O)[O-]
- a deaminated amine donor (named as in the source reaction)
- an aminated amino group donor (MNXM4466; metacycM:Aminated-Amine-Donors), H6N*, charge 1, SMILES [H][*]([H])([H])[N+]([H])([H])[H]
- 3-[(1S)-cyclohex-3-en-1-yl)]-2-oxopropanoate (MNXM9980; metacycM:CPD-12683), C9H11O3, charge -1, SMILES O=C([O-])C(=O)C[C@H]1C=CCCC1
EC numbers: 2.6.1; 2.6.1.-

The same reaction in each source database:
- MetaCyc RXN-11724: 3-[(1S)-cyclohex-3-en-1-yl)]-2-oxopropanoate + an aminated amino group donor <=> L-3-cyclohex-2'-enylalanine + a deaminated amino group donor
- ModelSEED rxn22081 (3-[(1S)-cyclohex-3-en-1-yl)]-2-oxopropanoate aminotransferase; RXN-11724.c): Aminated-Amine-Donors + 3-[(1S)-cyclohex-3-en-1-yl)]-2-oxopropanoate = L-3-cyclohex-2'-enylalanine + Deaminated-Amine-Donors
